Class: transporter

Members:
- solute carrier family 52 member 1: SLC52A1 (solute carrier family 52 member 1)
- solute carrier family 52 member 2: SLC52A2 (solute carrier family 52 member 2)
- solute carrier family 52 member 3: SLC52A3 (solute carrier family 52 member 3)

Target family: SLC52 family of riboflavin transporters